Herc2 (MGI:MGI:103234)
GO-CAM causal activity model. Organism: Mus musculus.

Annotated activities:
- Herc2 acts causally upstream of or within spermatogenesis [mutant phenotype: PMID 5565073]
- Herc2 acts causally upstream of or within neuron differentiation (occurs in brain) [direct assay: PMID 26355680]
- Herc2 acts causally upstream of or within negative regulation of Notch signaling pathway [direct assay: PMID 26355680]
- Herc2 has protein binding; input Neurl4 [physical interaction: PMID 26355680]
Other statements:
- Herc2 (located in mitochondrial inner membrane) [high throughput direct assay: PMID 12865426]